L-alanyl-L-aspartate + H2O = L-aspartate + L-alanine
Rhea reaction RHEA:37267

Participants:
- L-alanyl-L-aspartate [Ala-Asp(1−)]: CHEBI:74363; formula C7H11N2O5, charge -1; SMILES C[C@H]([NH3+])C(=O)N[C@@H](CC(=O)[O-])C(=O)[O-]
- H2O [water]: CHEBI:15377; formula H2O, charge 0; SMILES O
- L-aspartate [L-aspartate(1−)]: CHEBI:29991; formula C4H6NO4, charge -1; SMILES [NH3+][C@@H](CC(=O)[O-])C(=O)[O-]
- L-alanine [L-alanine zwitterion]: CHEBI:57972; formula C3H7NO2, charge 0; SMILES C[C@H]([NH3+])C(=O)[O-]
Reaction SMILES (left to right): C[C@H]([NH3+])C(=O)N[C@@H](CC(=O)[O-])C(=O)[O-].[H]O[H]>>[NH3+][C@@H](CC(=O)[O-])C(=O)[O-].C[C@H]([NH3+])C(=O)[O-]
Status: approved, chemically balanced.
Cross-references: MetaCyc RXN0-6975
